4-methyl-4'-(3,5-bis(trifluoromethyl)-1H-pyrazol-1-yl)-1,2,3-thiadiazole-5-carboxanilide
Mus musculus, Comparative Toxicogenomics Database, MeSH C476308

Interactions in context:
- 4-methyl-4'-(3,5-bis(trifluoromethyl)-1H-pyrazol-1-yl)-1,2,3-thiadiazole-5-carboxanilide inhibits the reaction [[Muscarine co-treated with Calcium] affects the localization of NFATC2 protein] (PMID 24990931)
- 4-methyl-4'-(3,5-bis(trifluoromethyl)-1H-pyrazol-1-yl)-1,2,3-thiadiazole-5-carboxanilide inhibits the reaction [[Thapsigargin co-treated with Calcium] affects the localization of NFATC2 protein] (PMID 24990931)

Effects on cell and tissue processes:
- 4-methyl-4'-(3,5-bis(trifluoromethyl)-1H-pyrazol-1-yl)-1,2,3-thiadiazole-5-carboxanilide inhibits the reaction [[Muscarine co-treated with Calcium] results in increased positive regulation of calcineurin-NFAT signaling cascade], in Neural Stem Cells, Cells, Cultured (PMID 24990931)
- 4-methyl-4'-(3,5-bis(trifluoromethyl)-1H-pyrazol-1-yl)-1,2,3-thiadiazole-5-carboxanilide inhibits the reaction [[Thapsigargin co-treated with Calcium] results in increased positive regulation of calcineurin-NFAT signaling cascade], in Neural Stem Cells, Cells, Cultured (PMID 24990931)
- 4-methyl-4'-(3,5-bis(trifluoromethyl)-1H-pyrazol-1-yl)-1,2,3-thiadiazole-5-carboxanilide inhibits the reaction [[Thapsigargin co-treated with Calcium] results in increased store-operated calcium entry], in Neural Stem Cells, Cells, Cultured (PMID 24990931)
- 4-methyl-4'-(3,5-bis(trifluoromethyl)-1H-pyrazol-1-yl)-1,2,3-thiadiazole-5-carboxanilide results in decreased store-operated calcium entry, in Neural Stem Cells, Cells, Cultured (PMID 24990931)
